A KEGG ortholog group

Functional classification:
  KEGG Orthology (KO) > Not Included in Pathway or Brite > Unclassified: signaling and cellular processes > Signaling proteins

The ortholog described above: ACT domain-containing protein
KEGG ortholog K07166

Cross-references:
  COG: COG3830
